Pathway: arachidonate metabolism
Organism: Equus caballus (Horse)

Class: Lipid metabolism

Member: Cytosolic phospholipase A2, gene PLA2G4A, UniProt O77793, EC 3.1.1.4, 3.1.1.5
  a 1,2-diacyl-sn-glycero-3-phosphocholine + H2O => a 1-acyl-sn-glycero-3-phosphocholine + a fatty acid + H(+) [RHEA:15801]
  a 1-O-alkyl-2-acyl-sn-glycero-3-phosphocholine + H2O => a 1-O-alkyl-sn-glycero-3-phosphocholine + a fatty acid + H(+) [RHEA:36231]
  a 1-acyl-sn-glycero-3-phosphocholine + H2O => sn-glycerol 3-phosphocholine + a fatty acid + H(+) [RHEA:15177]
  1-hexadecanoyl-2-(5Z,8Z,11Z,14Z-eicosatetraenoyl)-sn-glycero-3-phosphocholine + H2O => 1-hexadecanoyl-sn-glycero-3-phosphocholine + (5Z,8Z,11Z,14Z)-eicosatetraenoate + H(+) [RHEA:40427]
  1,2-di-(5Z,8Z,11Z,14Z-eicosatetraenoyl)-sn-glycero-3-phosphocholine + H2O => 1-(5Z,8Z,11Z,14Z-eicosatetraenoyl)-sn-glycero-3-phosphocholine + (5Z,8Z,11Z,14Z)-eicosatetraenoate + H(+) [RHEA:41075]
  1-octadecanoyl-2-(5Z,8Z,11Z,14Z-eicosatetraenoyl)-sn-glycero-3-phosphocholine + H2O => 1-octadecanoyl-sn-glycero-3-phosphocholine + (5Z,8Z,11Z,14Z)-eicosatetraenoate + H(+) [RHEA:40519]
  1-hexadecanoyl-2-(9Z,12Z-octadecadienoyl)-sn-glycero-3-phosphocholine + H2O => (9Z,12Z)-octadecadienoate + 1-hexadecanoyl-sn-glycero-3-phosphocholine + H(+) [RHEA:40811]
  1-octadecanoyl-2-(9Z,12Z,15Z-octadecatrienoyl)-sn-glycero-3-phosphocholine + H2O => (9Z,12Z,15Z)-octadecatrienoate + 1-octadecanoyl-sn-glycero-3-phosphocholine + H(+) [RHEA:41307]
  1-(5Z,8Z,11Z,14Z-eicosatetraenoyl)-2-hexadecanoyl-sn-glycero-3-phosphocholine + H2O => 1-(5Z,8Z,11Z,14Z-eicosatetraenoyl)-sn-glycero-3-phosphocholine + hexadecanoate + H(+) [RHEA:41071]
  1-O-hexadecyl-2-(5Z,8Z,11Z,14Z)-eicosatetraenoyl-sn-glycero-3-phosphocholine + H2O => 1-O-hexadecyl-sn-glycero-3-phosphocholine + (5Z,8Z,11Z,14Z)-eicosatetraenoate + H(+) [RHEA:41067]
  1,2-di-(9Z-octadecenoyl)-sn-glycero-3-phospho-(1'-sn-glycerol) + H2O => 1-(9Z-octadecenoyl)-sn-glycero-3-phospho-(1'-sn-glycerol) + (9Z)-octadecenoate + H(+) [RHEA:41123]
  1-octadecanoyl-2-(5Z,8Z,11Z,14Z-eicosatetraenoyl)-sn-glycero-3-phosphate + H2O => 1-octadecanoyl-sn-glycero-3-phosphate + (5Z,8Z,11Z,14Z)-eicosatetraenoate + H(+) [RHEA:40451]
  1-hexadecanoyl-sn-glycero-3-phosphocholine + H2O => sn-glycerol 3-phosphocholine + hexadecanoate + H(+) [RHEA:40435]
  2-(prostaglandin E2)-sn-glycero-3-phosphoethanolamine + H2O => sn-glycero-3-phosphoethanolamine + prostaglandin E2 + H(+) [RHEA:53704]
  2-[(15S)-hydroxy-(5Z,8Z,11Z,13E)-eicosatetraenoyl]-sn-glycero-3-phosphocholine + H2O => (15S)-hydroxy-(5Z,8Z,11Z,13E)-eicosatetraenoate + sn-glycerol 3-phosphocholine + H(+) [RHEA:53700]
  2-[(15R)-hydroxy-(5Z,8Z,11Z,13E)-eicosatetraenoyl]-sn-glycero-3-phosphocholine + H2O => (15R)-hydroxy-(5Z,8Z,11Z,13E)-eicosatetraenoate + sn-glycerol 3-phosphocholine + H(+) [RHEA:53696]
  2-(prostaglandin E2)-sn-glycero-3-phosphocholine + H2O => prostaglandin E2 + sn-glycerol 3-phosphocholine + H(+) [RHEA:53692]
  2-[(11R)-hydroxy-(5Z,8Z,12E,14Z)-eicosatetraenoyl]-sn-glycero-3-phosphocholine + H2O => (11R)-hydroxy-(5Z,8Z,12E,14Z)-eicosatetraenoate + sn-glycerol 3-phosphocholine + H(+) [RHEA:53688]
  1-(5Z,8Z,11Z,14Z-eicosatetraenoyl)-2-O-hexadecyl-sn-glycero-3-phosphocholine + H2O => 2-O-hexadecyl-sn-glycero-3-phosphocholine + (5Z,8Z,11Z,14Z)-eicosatetraenoate + H(+) [RHEA:41271]
  1-octadecanoyl-2-(5Z,8Z,11Z,14Z-eicosatetraenoyl)-sn-glycero-3-phosphocholine + glycerol => 1-(5Z,8Z,11Z,14Z-eicosatetraenoyl)-glycerol + 1-octadecanoyl-sn-glycero-3-phosphocholine [RHEA:41099]
  1-octadecanoyl-2-(9Z,12Z,15Z-octadecatrienoyl)-sn-glycero-3-phosphocholine + glycerol => 1-(9Z,12Z,15Z-octadecatrienoyl)-glycerol + 1-octadecanoyl-sn-glycero-3-phosphocholine [RHEA:41087]
  Regulation: Activated by cytosolic calcium, which is necessary for binding to membrane lipids. Activated by phosphorylation in response to mitogenic stimuli.
  Location: Cytoplasm. Golgi apparatus membrane. Nucleus envelope
  Evidence for the pathway: by similarity
